4 reactions in ModelSEED biochemistry, ordered through shared intermediates.

1. H2O + CO + Oxidized-ferredoxins <=> CO2 + 3 H+ + Reduced-ferredoxins
  carbon-monoxide dehydrogenase (ferredoxin), rxn17208; EC 1.2.7.4
2. H2 + Oxidized-ferredoxins <=> 2 H+ + Reduced-ferredoxins
  bidirectional hydrogenase, rxn19908; EC 1.12.7.2
3. H2O + CO + 2 Oxidized-ferredoxins <=> CO2 + 3 H+ + 2 Reduced-ferredoxins
  unnamed reaction, rxn40505; EC 1.2.7.4
4. H2 + 2 Oxidized-ferredoxins <=> 2 H+ + 2 Reduced-ferredoxins
  unnamed reaction, rxn45849; EC 1.12.7.2

The MetaCyc pathway above is hydrogen production VI.
Classes: Hydrogen Production; Generation of Precursor Metabolite and Energy; Degradation/Utilization/Assimilation
Contains: hydrogen production III; hydrogen production VIII